Pathway figure: Tetraspanin roles during HIV-1 infection
Paper: Tetraspanins, Another Piece in the HIV-1 Replication Puzzle. Henar Suárez, et al. Front Immunol. 2018;9:1811. PMC6088189, F1
Automatic matches of the figure's words to Homo sapiens gene names (unchecked): CD81, TSPAN7, CD63, CXCR4, CD9, ADAM10, CD4, SAMHD1

Caption: Tetraspanin roles during HIV-1 infection. (A) Tetraspanins regulate transinfection of T-lymphocytes. Dendritic cells stablish contacts with T-lymphocytes during antigen presentation. HIV-1 takes advantage of immune synapses to enhance the infection of T-lymphocytes, the main target cells for the virus. This strategy is called trans-enhancement or transinfection and takes place through two different pathways. One involves the endocytosis of viral particles by DCs, which gives them access to endosomal compartments. As happens with exosomes, viral particles accumulate in multivesicular bodies that finally fuse with the plasma membrane releasing those particles together with exosomes into the intercellular space. The second pathway involves TSPAN7, which inhibits viral endocytosis and promotes formation of actin rich protrusions in DCs. In this scenario, viral particles are sequestered on the surface of these cells, allowing virus exposure and transfer to T-lymphocytes. (B) TEM regulation of HIV-1 entry. CD4 and co-receptors CCR5/CXCR4 segregate within tetraspanin-enriched microdomains (TEMs), which control their proper distribution and dynamics enhancing HIV-1 attachment efficiency and subsequent entry. CD63 regulates the expression of CXCR4 on the cell surface by stimulating its degradation through the lysosomal pathway. Env binding to its receptor and co-receptor brings them closer and triggers several intracellular pathways where actin polymerization is the main response. Active LIMK1 phosphorylates and inactivates cofilin, stimulating actin polymerization. Proteins such as moesin or α-actinin have a structural function as they link receptors and tetraspanins to the subcortical actin network. Other proteins such as drebrin control the stability of the actin web. TSPAN7 is also a positive regulator of actin polymerization, although the effectors downstream have not been addressed yet. (C) HIV-1 assembly occurs at TEMs. Viral protein Gag interacts with the inner leaflet of the plasma membrane via its myristoylation, which increases the affinity for cholesterol-enriched areas. Gag also interacts with the positively charged PIP2 and the inner loop of different tetraspanins such as CD81 and CD82. Gag induces CD9 clusterization. However, there is no direct evidence indicating an essential requirement for tetraspanins during HIV-1 budding. Recruitment of all these components into restricted areas may involve the presence of the subcortical actin web for their stabilization, where talin and vinculin would act as a link. (D) HIV-1 reverse transcription (RT) is regulated by tetraspanins. SAMHD1 is a negative regulator of viral RT as it decreases the concentration of deoxynucleotide triphosphates available in the cell. CD81 regulates SAMHD1 activity by stimulating its degradation via proteasome. CD81 depletion induces the relocalization of SAMHD1 inside early endosomes. ADAM-10 activity is regulated by tetraspanin TSPANC8 subfamily. The resulting intracellular domain when cleaved by a γ-secretase has been identified recently as a component of the PIC. When RT is completed, viral DNA is transported into the nucleus where it integrates in the cell genome.
